3,4-dihydroxyphenylpropionyl-coa (cpd16659) in ModelSEED biochemistry

formula C30H41N7O19P3S, charge -3, mass 928.0

Formed in:
- ATP + CoA + H+ + Dihydrocaffeic acid <=> PPi + AMP + 3,4-dihydroxyphenylpropionyl-coa (rxn12227)
Consumed in:
- FAD + 3,4-dihydroxyphenylpropionyl-coa <=> H+ + Caffeoyl-CoA + FADH2 (rxn12228)